Glucocorticoid biosynthetic process 2 (Mouse)
GO-CAM causal activity model. Organism: Mus musculus.
This is the major pathway of glucocorticoid biosynthesis in the adult mouse adrenal gland. Corticosterone rather than cortisol is the major glucocorticoid species generated (PMID:29069360). The cortisol pathway functions during embryogenesis (PMID:15169901).
Gene products: Cyp11b1, Cyp21a1, Hsd11b1, Hsd3b1, Serpina6

Activities in causal order:
1. transporter activity, enabled by protein [PMID 6264249]
   output: pregnenolone (part of C21-steroid hormone biosynthetic process)
2. 3-beta-hydroxy-Delta5-steroid dehydrogenase (NAD+) activity, enabled by Hsd3b1 [PMID 10671188, PMID 1924345, PMID 30018003]
   pregnenolone (part of C21-steroid hormone biosynthetic process) + NAD(1-) => hydron + NADH(2-) + pregn-5-ene-3,20-dione
   occurs in: endoplasmic reticulum membrane [PMID 10671188, PMID 19042983]
   part of: glucocorticoid biosynthetic process (primary output corticosterone) [PMID 30018003]
   provides input for step 3 (Hsd3b1 steroid Delta-isomerase activity)
3. steroid Delta-isomerase activity, enabled by Hsd3b1 [PMID 10671188, PMID 1924345, PMID 30018003]
   pregn-5-ene-3,20-dione => progesterone
   occurs in: endoplasmic reticulum membrane [PMID 10671188, PMID 19042983]
   part of: glucocorticoid biosynthetic process (primary output corticosterone) [PMID 30018003]
   provides input for step 4 (Cyp21a1 progesterone 21-hydroxylase activity)
4. progesterone 21-hydroxylase activity, enabled by Cyp21a1 [PMID 10602386, PMID 10671188, PMID 30018003, PMID 7925109]
   hydron + dioxygen + NADPH(4-) + progesterone => water + NADP(3-) + 11-deoxycorticosterone
   occurs in: endoplasmic reticulum membrane [PMID 10671188, PMID 24580729]
   part of: glucocorticoid biosynthetic process (primary output corticosterone) [PMID 10602386, PMID 30018003, PMID 7925109]
   is causally upstream of step 5 (transporter activity)
5. transporter activity
   part of: glucocorticoid biosynthetic process (primary output corticosterone)
   is causally upstream of step 6 (Cyp11b1 steroid 11-beta-monooxygenase activity)
6. steroid 11-beta-monooxygenase activity, enabled by Cyp11b1 [PMID 10671188, PMID 1686470, PMID 30018003]
   hydron + dioxygen + NADPH + 11-deoxycorticosterone => water + NADP(+) + corticosterone [PMID 1686470]
   occurs in: mitochondrial inner membrane [PMID 10671188]
   part of: glucocorticoid biosynthetic process (primary output corticosterone) [PMID 1686470]
7. molecular carrier activity, enabled by Serpina6 [PMID 16980625, PMID 8039711]
   input: corticosterone [PMID 8039711]
   occurs in: extracellular region [PMID 8039711]
8. 11-beta-hydroxysteroid dehydrogenase (NADP+) activity, enabled by Hsd11b1 [PMID 8940387]
   corticosterone => 11-dehydrocorticosterone [PMID 8940387]
   occurs in: endoplasmic reticulum (part of kidney cell (part of metanephros)) [PMID 8940387]
   part of: glucocorticoid catabolic process (primary input corticosterone) [PMID 8940387]